RHEA:12360: 13-hydroxylupanine O-tigloyltransferase

Enzyme classification: EC 2.3.1.93, 13-hydroxylupanine O-tigloyltransferase
Equation: 13-hydroxylupanine + (2E)-2-methylbut-2-enoyl-CoA = 13-(2-methylcrotonoyloxy)lupanine + CoA
Left side:
- 13-hydroxylupanine [13-hydroxylupaninium]: CHEBI:58446; formula C15H25N2O2, charge 1; SMILES O=C1CCC[C@@H]2[C@@H]3C[C@H](CN12)[C@H]1C[C@@H](O)CC[NH+]1C3
- (2E)-2-methylbut-2-enoyl-CoA [2-methylcrotonoyl-CoA(4−)]: CHEBI:57337; formula C26H38N7O17P3S, charge -4; SMILES C/C=C(\C)C(=O)SCCNC(=O)CCNC(=O)[C@H](O)C(C)(C)COP(=O)([O-])OP(=O)([O-])OC[C@H]1O[C@@H](n2cnc3c(N)ncnc32)[C@H](O)[C@@H]1OP(=O)([O-])[O-]
Right side:
- 13-(2-methylcrotonoyloxy)lupanine [13-(2-methylcrotonoyloxy)lupaninium]: CHEBI:58460; formula C20H31N2O3, charge 1; SMILES C/C=C(\C)C(=O)O[C@H]1CC[NH+]2C[C@H]3C[C@H](CN4C(=O)CCC[C@H]34)[C@H]2C1
- CoA [coenzyme A(4−)]: CHEBI:57287; formula C21H32N7O16P3S, charge -4; SMILES CC(C)(COP(=O)([O-])OP(=O)([O-])OC[C@H]1O[C@@H](n2cnc3c(N)ncnc32)[C@H](O)[C@@H]1OP(=O)([O-])[O-])[C@@H](O)C(=O)NCCC(=O)NCCS
Reaction SMILES (left to right): [H][C@]12CCCC(=O)N1C[C@H]1C[C@@H]2C[NH+]2CC[C@H](O)C[C@]12[H].C/C=C(\C)C(=O)SCCNC(=O)CCNC(=O)[C@H](O)C(C)(C)COP(=O)([O-])OP(=O)([O-])OC[C@H]1O[C@@H](N2C=NC3=C2N=CN=C3N)[C@H](O)[C@@H]1OP(=O)([O-])[O-]>>[H][C@]1(OC(=O)/C(C)=C/C)CC[NH+]2C[C@H]3C[C@H](CN4C(=O)CCC[C@]34[H])[C@@]2([H])C1.CC(C)(COP(=O)([O-])OP(=O)([O-])OC[C@H]1O[C@@H](N2C=NC3=C2N=CN=C3N)[C@H](O)[C@@H]1OP(=O)([O-])[O-])[C@@H](O)C(=O)NCCC(=O)NCCS
Status: approved, chemically balanced.
Gene Ontology function: GO:0047203 13-hydroxylupinine O-tigloyltransferase activity
Cross-references: MetaCyc RXN-8694; KEGG R04205

Enzymes curated in Swiss-Prot (1 proteins, 1 organisms):
- Lupinus albus (White lupine) (Lupinus termis): HMT/HLT, 13-hydroxylupanine O-tigloyltransferase (Q5H873; experimental; PMID:15659437, PMID:8195240)

Literature: PMID:15659437, PMID:8195240
